# FHL2 homodimer complex (Four and a half LIM domains protein 2, FHL2, UniProt Q14192)

Organism: Homo sapiens

## Function
May function as a molecular transmitter linking various signaling pathways to transcriptional regulation. Negatively regulates the transcriptional repressor E4F1 and may function in cell growth. Inhibits the transcriptional activity of FOXO1 and its apoptotic function by enhancing the interaction of FOXO1 with SIRT1 and FOXO1 deacetylation.